# HOXC6 (homeobox C6)

Organism: Homo sapiens
Source: TRRUST v2
Content: regulatory links found by sentence-based text mining and checked by hand

Repressed targets (2):
- MME (membrane metalloendopeptidase): PMID 15637592
- IGFBP3 (insulin like growth factor binding protein 3): PMID 15637592
